RHEA:53052: 4-hydroxyestrone + UDP-alpha-D-glucuronate = 4-hydroxyestrone 3-O-(beta-D-glucuronate) + UDP + H(+)

Left side:
- 4-hydroxyestrone: CHEBI:87602; formula C18H22O3, charge 0; SMILES C[C@]12CC[C@@H]3c4ccc(O)c(O)c4CC[C@H]3[C@@H]1CCC2=O
- UDP-alpha-D-glucuronate [UDP-α-D-glucuronate(3−)]: CHEBI:58052; formula C15H19N2O18P2, charge -3; SMILES O=C([O-])[C@H]1O[C@H](OP(=O)([O-])OP(=O)([O-])OC[C@H]2O[C@@H](n3ccc(=O)[nH]c3=O)[C@H](O)[C@@H]2O)[C@H](O)[C@@H](O)[C@@H]1O
Right side:
- 4-hydroxyestrone 3-O-(beta-D-glucuronate) [4-hydroxyestrone 3-O-(β-D-glucuronide)(1−)]: CHEBI:136969; formula C24H29O9, charge -1; SMILES C[C@]12CC[C@@H]3c4ccc(O[C@@H]5O[C@H](C(=O)[O-])[C@@H](O)[C@H](O)[C@H]5O)c(O)c4CC[C@H]3[C@@H]1CCC2=O
- UDP [UDP(3−)]: CHEBI:58223; formula C9H11N2O12P2, charge -3; SMILES O=c1ccn([C@@H]2O[C@H](COP(=O)([O-])OP(=O)([O-])[O-])[C@@H](O)[C@H]2O)c(=O)[nH]1
- H(+) [hydron]: CHEBI:15378; formula H, charge 1; SMILES [H+]
Reaction SMILES (left to right): [H][C@@]12CCC3=C(C=CC(O)=C3O)[C@@]1([H])CC[C@]1(C)C(=O)CC[C@@]21[H].O=C1C=CN([C@@H]2O[C@H](COP(=O)([O-])OP(=O)([O-])O[C@H]3O[C@H](C(=O)[O-])[C@@H](O)[C@H](O)[C@H]3O)[C@@H](O)[C@H]2O)C(=O)N1>>[H][C@@]12CCC3=C(C=CC(O[C@@H]4O[C@H](C(=O)[O-])[C@@H](O)[C@H](O)[C@H]4O)=C3O)[C@@]1([H])CC[C@]1(C)C(=O)CC[C@@]21[H].O=C1C=CN([C@@H]2O[C@H](COP(=O)([O-])OP(=O)([O-])[O-])[C@@H](O)[C@H]2O)C(=O)N1.[H+]
Status: approved, chemically balanced.
Gene Ontology function: GO:0015020 glucuronosyltransferase activity
Specific form of: alcohol glucuronate acceptor + UDP-alpha-D-glucuronate = a beta-D-glucuronoside + UDP + H(+) (RHEA:63692)

Enzymes curated in Swiss-Prot (2 proteins, 2 organisms):
- Homo sapiens (Human): UGT1A8, UDP-glucuronosyltransferase 1A8 (Q9HAW9; physiological direction left-to-right; experimental; PMID:15472229)
- Rattus norvegicus (Rat): Ugt1a8, UDP-glucuronosyltransferase 1A8 (Q64634; physiological direction left-to-right; by similarity)

Literature: PMID:15472229
